Reaction: L-Valine <-> D-Valine (SABIO-RK)

Pyrococcus horikoshii: amino-acid racemase (EC 5.1.1.10), PH0138 (O57878). Source: First characterization of an archaeal amino acid racemase with broad substrate specificity from the hyperthermophile Pyrococcus horikoshii OT-3 (PMID 28343923).
  - L-Valine => D-Valine; cofactor Pyridoxal phosphate; rate law Michaelis-Menten; recombinant; 80 °C; concentration(unknown compound) 0.01 mg/ml, concentration(L-Valine) 0.002 to 0.02 M, concentration(Pyridoxal phosphate) 4e-05 M, kcat/Km(L-Valine) 1970 ± 249 M^-1 s^-1, Vmax 7.367e-05 ± 2.717e-06 mol s^-1 g^-1, Km(L-Valine) 0.00341 ± 0.000414 M
  - D-Valine => L-Valine; cofactor Pyridoxal phosphate; rate law Michaelis-Menten; recombinant; 80 °C; Km(D-Valine) 0.00982 ± 0.00107 M, concentration(D-Valine) 0.002 to 0.02 M, kcat/Km(D-Valine) 2670 ± 320 M^-1 s^-1, concentration(Pyridoxal phosphate) 4e-05 M, Vmax 0.0002883 ± 1.448e-05 mol s^-1 g^-1, concentration(unknown compound) 0.01 mg/ml